N-Norreticuline (cpd03926) in ModelSEED biochemistry

formula C18H22NO4, charge 1, mass 315.0; SMILES COc1ccc(C[C@H]2[NH2+]CCc3cc(OC)c(O)cc32)cc1O; InChIKey FVEMXQCEJGGXJB-CQSZACIVSA-O

Synonyms: (+)-norreticuline; (R)-norreticuline; (R)-Norreticuline

KEGG C06516; MetaCyc CPD-19605

Formed in:
- (S)-Coclaurine => N-Norreticuline (rxn12102)
- Papaverine => N-Norreticuline (rxn12103)
Consumed in:
- S-Adenosyl-L-methionine + N-Norreticuline <=> S-Adenosyl-homocysteine + H+ + (R)-Reticuline (rxn03531, EC 2.1.1.115)